L 689065
Homo sapiens, Comparative Toxicogenomics Database, MeSH C080279

L 689065 results in decreased activity of protein:
- ALOX5 (PMID 8452572)
